Reaction: ATP + 2-Keto-D-gulonate <-> ADP + 6-Phospho-2-keto-D-gulonate (SABIO-RK)

Cupriavidus necator: dehydrogluconokinase (EC 2.7.1.13), kguK (Q0K080). Source: 2-Ketogluconate Kinase from Cupriavidus necator H16: Purification, Characterization, and Exploration of Its Substrate Specificity (PMID 31261738).
  ATP + 2-Keto-D-gulonate => ADP + 6-Phospho-2-keto-D-gulonate; cofactor Mg2+; rate law Michaelis-Menten; recombinant; pH 8, 25 °C; kcat 1.1 ± 0.1 s^-1, concentration(unknown compound) 0.0034 mg/ml, Vmax 3.167e-05 ± 3.333e-06 mol s^-1 g^-1, concentration(Mg2+) 0.005 M, concentration(2-Keto-D-gulonate) 0 to 0.008 M, concentration(ATP) 0.00125 M, Km(2-Keto-D-gulonate) 0.004 ± 0.001 M, kcat/Km(2-Keto-D-gulonate) 246 ± 70 M^-1 s^-1